Curated chemical-gene interactions, Comparative Toxicogenomics Database
Organism: Chlorocebus aethiops

Effects on cell and tissue processes:
- the compound results in decreased viral process, in Vero Cells (PMID 35007072)

Compound: cannabidiolic acid (MeSH C006884)
